Rho guanine nucleotide exchange factor 11 (gene ARHGEF11, UniProt O15085, HMDBP11486, locus 1q21); also called PDZ-RhoGEF

Organism: Homo sapiens
Location: Cytoplasm; Membrane
General function: Involved in Rho guanyl-nucleotide exchange factor activity
Specific function: May play a role in the regulation of RhoA GTPase by guanine nucleotide-binding alpha-12 (GNA12) and alpha-13 (GNA13). Acts as guanine nucleotide exchange factor (GEF) for RhoA GTPase and may act as GTPase-activating protein (GAP) for GNA12 and GNA13
Domains: PDZ (PF00595), RGS-like (PF09128), RhoGEF (PF00621)

Associated metabolites
Guanosine triphosphate; Guanosine diphosphate; Guanosine monophosphate

Gene Ontology
Component: cell part; intracellular part; cytoplasm; intracellular
Function: gtpase regulator activity; nucleoside-triphosphatase regulator activity; enzyme regulator activity; small gtpase regulator activity; ras guanyl-nucleotide exchange factor activity; rho guanyl-nucleotide exchange factor activity; signal transducer activity; molecular transducer activity; binding; protein binding
Process: regulation of small gtpase mediated signal transduction; regulation of signal transduction; regulation of cell communication; regulation of ras protein signal transduction; regulation of rho protein signal transduction; regulation of cellular process; regulation of biological process; biological regulation

References
PMID 16710414, PMID 18669648, PMID 19690332, PMID 17081983, PMID 17924679, PMID 19413330, PMID 9205841, PMID 10526156, PMID 10026210, PMID 12372594, PMID 12183458, PMID 10900204, PMID 11470431